Enzyme: PDK1
Species: Mus musculus
Database: iPTMnet
Note: the organism is that of the substrates

Substrates (phosphorylation sites) (1):
- Pdha1 (pyruvate dehydrogenase E1 alpha 1): S232 (UniProt); S293 (UniProt); S300 (UniProt); PMID 17208939, 17242355
